MNXR113469: 2'-deamino-2'-hydroxyneamine:2-oxoglutarate aminotransferase

Reaction: 2-oxoglutarate (MNXM1368744) + 2'-deamino-2'-hydroxyneamine (MNXM97096) = L-glutamate (MNXM741173) + 2'-deamino-2'-hydroxy-6'-dehydroparomamine (MNXM97123)
Mass and charge balanced.
Compounds:
- 2-oxoglutarate (MNXM1368744; chebi:16810), C5H4O5, charge -2, SMILES O=C([O-])CCC(=O)C(=O)[O-]
- 2'-deamino-2'-hydroxyneamine (MNXM97096; chebi:67213), C12H28N3O7, charge 3, SMILES [NH3+]C[C@H]1O[C@H](O[C@H]2[C@H](O)[C@@H](O)[C@H]([NH3+])C[C@@H]2[NH3+])[C@H](O)[C@@H](O)[C@@H]1O
- L-glutamate (MNXM741173; chebi:29985), C5H8NO4, charge -1, SMILES [NH3+][C@@H](CCC(=O)[O-])C(=O)[O-]
- 2'-deamino-2'-hydroxy-6'-dehydroparomamine (MNXM97123; chebi:67214), C12H24N2O8, charge 2, SMILES [NH3+][C@@H]1C[C@H]([NH3+])[C@@H](O[C@H]2O[C@H](C=O)[C@@H](O)[C@H](O)[C@H]2O)[C@H](O)[C@H]1O
EC numbers: 2.6.1.-; 2.6.1.94 (2'-deamino-2'-hydroxyneamine transaminase)

The same reaction in each source database:
- KEGG R10094 (2'-deamino-2'-hydroxyneamine:2-oxoglutarate aminotransferase): 2'-Deamino-2'-hydroxyneamine + 2-Oxoglutarate <=> 2'-Deamino-2'-hydroxy-6'-dehydroparomamine + L-Glutamate
- MetaCyc RXN-13127: 2'-deamino-2'-hydroxy-6'-dehydroparomamine + L-glutamate <=> 2'-deamino-2'-hydroxyneamine + 2-oxoglutarate
- Rhea 34299: 2'-deamino-2'-hydroxyneamine + 2-oxoglutarate = 2'-deamino-2'-hydroxy-6'-dehydroparomamine + L-glutamate
- ModelSEED rxn23406 (glutamate--2''-deamino-2''-hydroxyparomamine aminotransferase; 2'-deamino-2'-hydroxyneamine:2-oxoglutarate aminotransferase; RXN-13127.c): 2-Oxoglutarate + 2'-deamino-2'-hydroxyneamine = L-Glutamate + 2'-deamino-2'-hydroxy-6'-oxoparomamine
